Glycolysis in Methanothermobacter thermautotrophicus (strain ATCC 29096 / DSM 1053 / JCM 10044 / NBRC 100330 / Delta H) (Methanobacterium thermoautotrophicum)

Class: Carbohydrate degradation

Sub-pathway: D-glyceraldehyde 3-phosphate from glycerone phosphate
Step 1 of 1: Triosephosphate isomerase, gene tpiA (MTH_1041), UniProt O27120, EC 5.3.1.1
  D-glyceraldehyde 3-phosphate = dihydroxyacetone phosphate [RHEA:18585]
  Location: Cytoplasm
  Function: Involved in the gluconeogenesis. Catalyzes stereospecifically the conversion of dihydroxyacetone phosphate (DHAP) to D-glyceraldehyde-3-phosphate (G3P).
  Evidence for the pathway: by sequence model

Sub-pathway: pyruvate from D-glyceraldehyde 3-phosphate
Step 1 of 5: Glyceraldehyde-3-phosphate dehydrogenase, gene gap (MTH_1009), UniProt O27090, EC 1.2.1.59
  D-glyceraldehyde 3-phosphate + phosphate + NADP(+) = (2R)-3-phospho-glyceroyl phosphate + NADPH + H(+) [RHEA:10296]
  D-glyceraldehyde 3-phosphate + phosphate + NAD(+) = (2R)-3-phospho-glyceroyl phosphate + NADH + H(+) [RHEA:10300]
  Location: Cytoplasm
Step 2 of 5: Phosphoglycerate kinase, gene pgk (MTH_1042), UniProt O27121, EC 2.7.2.3
  (2R)-3-phosphoglycerate + ATP = (2R)-3-phospho-glyceroyl phosphate + ADP [RHEA:14801]
  Location: Cytoplasm
Step 3 of 5: 2,3-bisphosphoglycerate-independent phosphoglycerate mutase 1, gene apgM1 (MTH_1591), UniProt O27628, EC 5.4.2.12
  (2R)-2-phosphoglycerate = (2R)-3-phosphoglycerate [RHEA:15901]
  Function: Catalyzes the interconversion of 2-phosphoglycerate and 3-phosphoglycerate.
Step 3 of 5: 2,3-bisphosphoglycerate-independent phosphoglycerate mutase 2, gene apgM2 (MTH_418), UniProt O26518, EC 5.4.2.12
  (2R)-2-phosphoglycerate = (2R)-3-phosphoglycerate [RHEA:15901]
Step 4 of 5: Enolase, gene eno (MTH_43), UniProt O26149, EC 4.2.1.11
  (2R)-2-phosphoglycerate = phosphoenolpyruvate + H2O [RHEA:10164]
  Cofactors: Mg(2+)
  Location: Cytoplasm. Secreted. Cell surface
  Evidence for the pathway: by sequence model
